Candidate Homo sapiens genes, from OCR of the figure and alias matching: GNAS, FRMD6, TNFSF14, REG3A, ASAP2, MRPS30, PAPOLA, PDAP1, TUSC2, ASAP1, SALL1, APRT, MFAP1, PAEP, PREP, PTPN22, DDR1, MME

Caption: Simplified schematic representing four major retrograde signalling sources: (1) intermediates of the tetrapyrrole biosynthesis pathway, (2) signals from altered plastid gene expression, (3) photosynthesis‐derived signals and (4) signals arising from other metabolic pathways. Grey arrows indicate retrograde signals with either promotion (arrowhead) or repression (block arrow) of Singlet Oxygen Responsive Genes/Stress Responsive Genes or Photosynthesis Associated Nuclear Genes/Golden Like transcription factors. The chloroplast is shown in green, and the nucleus is shown in orange. [Color figure can be viewed at wileyonlinelibrary.com]
Paper: Plastids in a Pinch: Coordinating Stress and Developmental Responses Through Retrograde Signalling. Elizabeth van Veen, et al. Plant Cell Environ. 2025 Jun 05;48(9). PMC12319301, F3
Pathway figure: Plastids in a Pinch: Coordinating Stress and Developmental Responses Through Retrograde Signalling
